Pathway figure: Signaling affecting stem cells identity and their interplay with chromatin
Paper: Integration of Signaling Pathways with the Epigenetic Machinery in the Maintenance of Stem Cells. Luca Fagnocchi, et al. Stem Cells Int. 2016;2016:8652748. PMC4699037, F1
Possible Homo sapiens genes, matched automatically to the figure's text: FGF2, LIF, NODAL, BMP4, GSK3B, SMAD2, SMAD3, STAT3, FGF4, KLF4, NANOG, SOX2, TES

Caption: Signaling affecting stem cells identity and their interplay with chromatin. Key signaling pathways and relative factors contributing to the maintenance of mESCs (a) or hESCs/EpiSCs (b) identity or to their differentiation (see details in the main text). Black circles in (a) indicate the two chemicals used in the 2i culturing medium (CHIR99021 and PD03). Solid black arrows and lines indicate positive or negative modulation, respectively. Dashed black lines indicate indirect effects. Colored circles with “P” indicate phosphorylation. (c) Key examples of signaling to chromatin in ESCs. The upper panels are relative to a more differentiated state in which the LIF/Stat3 and Nanog targets are repressed while developmental genes are active. Lower panels, instead, describe embryonic stem cells chromatin features. On the right, effect of Jak2, or its constitutive active form Jak2V617F, on H3Y41P and HP1 loading on chromatin. In the middle, interconnection between Erk1/2 and the loading of PRC2 and RNA polymerase II activity at developmental genes. On the left, interplay between the esBAF complex and Stat3 in regulating LIF/Stat3 signaling pathway targets. Details of each example are reported in the main text.
